PLOD1
Organism: Homo sapiens
Identifier: Q02809
Protein name: Procollagen-lysine,2-oxoglutarate 5-dioxygenase 1

Regulation collected from pathway and interaction resources:
MAP3K3 (Mitogen-activated protein kinase kinase kinase 3) acts on PLOD1 [PhosphoPoint, SPIKE; PMID 14743216, 17145710]
Signalling regulators without a cited paper, each inhibits PLOD1: CRH [Wang]
PITX2 (Pituitary homeobox 2) induces transcription of PLOD1 [ExTRI, TRRUST, DoRothEA confidence D; PMID 11157981, 12692125, 21837767]
AR (Androgen receptor) regulates transcription of PLOD1 [HTRIdb; PMID 20610535]
EPAS1 (Endothelial PAS domain-containing protein 1) regulates transcription of PLOD1 [PAZAR; PMID 20061373]
HIF1A (Hypoxia-inducible factor 1-alpha) regulates transcription of PLOD1 [HTRIdb; PMID 19828020]
SMARCA4 (SWI/SNF-related matrix-associated actin-dependent regulator of chromatin subfamily A member 4) regulates transcription of PLOD1 [PAZAR; PMID 19505939]
Binding partners, no direction known: HNRNPH2 [HINT, IntAct; PMID 26496610, 33961781, 28514442]

Intercellular roles and location: ecm regulator, intracellular